Peptidoglycan recycling in Shigella flexneri serotype 5b (strain 8401)

Class: Cell wall biogenesis

Member: Anhydro-N-acetylmuramic acid kinase, gene anmK (SFV_1659), UniProt Q0T4D5, EC 2.7.1.170
  1,6-anhydro-N-acetyl-beta-muramate + ATP + H2O = N-acetyl-D-muramate 6-phosphate + ADP + H(+) [RHEA:24952]
  Function: Catalyzes the specific phosphorylation of 1,6-anhydro-N-acetylmuramic acid (anhMurNAc) with the simultaneous cleavage of the 1,6-anhydro ring, generating MurNAc-6-P. Is required for the utilization of anhMurNAc either imported from the medium or derived from its own cell wall murein, and thus plays a role in cell wall recycling.
  Evidence for the pathway: by sequence model
Member: N-acetylmuramic acid 6-phosphate etherase, gene murQ (SFV_2481), UniProt Q0T280, EC 4.2.1.126
  N-acetyl-D-muramate 6-phosphate + H2O = N-acetyl-D-glucosamine 6-phosphate + (R)-lactate [RHEA:26410]
  Evidence for the pathway: by sequence model
Member: N-acetyl-D-glucosamine kinase, gene nagK (SFV_1139), UniProt Q0T5R7, EC 2.7.1.59
  N-acetyl-D-glucosamine + ATP = N-acetyl-D-glucosamine 6-phosphate + ADP + H(+) [RHEA:17417]
  Function: Catalyzes the phosphorylation of N-acetyl-D-glucosamine (GlcNAc) derived from cell-wall degradation, yielding GlcNAc-6-P.
  Evidence for the pathway: by sequence model
